MNXR122189: reaction in the MetaNetX namespace

Reaction: polyneuridine aldehyde (MNXM1371564) + an oxidized flavin (MNXM729100) + 2 H2O (WATER) = a reduced flavin (MNXM728238) + (19E)-geissoschizine (MNXM733705) + O2 (MNXM735438)
Not balanced or not checked.
Compounds:
- polyneuridine aldehyde (MNXM1371564; chebi:16829), C21H22N2O3, charge 0, SMILES C/C=C1/CN2C3CC4=C(NC5=CC=CC=C54)[C@@H]2C[C@H]1[C@@]3(C=O)C(=O)OC
- an oxidized flavin (MNXM729100; chebi:60531), C12H8N4O2*, charge -1, SMILES [*]N1C2=CC(C)=C(C)C=C2N=C2C(=O)[N-]C(=O)N=C21
- H2O (WATER; mnx:WATER), H2O, charge 0, SMILES [H]O[H]
- a reduced flavin (MNXM728238; chebi:62787), C12H11N4O2*, charge 0, SMILES [*]N1C2=CC(C)=C(C)C=C2NC2=C1NC(=O)NC2=O
- (19E)-geissoschizine (MNXM733705; chebi:17037), C21H24N2O3, charge 0, SMILES C/C=C1/CN2CCC3=C(NC4=CC=CC=C43)[C@@H]2C[C@@H]1/C(=C/O)C(=O)OC
- O2 (MNXM735438; chebi:15379), O2, charge 0, SMILES O=O
EC numbers: 1.14.19.M24

The same reaction in each source database:
- MetaCyc RXN-8224: 19E-geissoschizine + a reduced [NADPH-hemoprotein reductase] + dioxygen => polyneuridine aldehyde + an oxidized [NADPH-hemoprotein reductase] + 2 H2O
